degradation of aromatic, nitrogen containing compounds (BRENDA pathway; reactions matched in BKMS-react)

- spleen exonuclease (EC 3.1.16.1) [Homo sapiens PLD3, PLD4; Mus musculus Pld3, Pld4]; deoxyribonuclease II (EC 3.1.22.1) [Homo sapiens DNASE2, DNASE2B; Mus musculus Dnase2, Dnase2b]; alkaline phosphatase (EC 3.1.3.1) [Homo sapiens ALPP, ALPI, ALPG, ALPL; Mus musculus Iap, Alpg, Alpl; Saccharomyces cerevisiae S288C PHO8; Escherichia coli K-12 phoA; Bacillus subtilis subsp. subtilis str. 168 phoB, phoA, phoD]; glucose-1-phosphatase (EC 3.1.3.10) [Escherichia coli K-12 agp, yihX]; protein-serine/threonine phosphatase (EC 3.1.3.16) [Homo sapiens CDC14A, CDC14B, CDC14C, CDKN3, CTDNEP1, CPPED1, CTDP1, CTDSP1, CTDSP2, CTDSPL, CTDSPL2, DUSP13A; Mus musculus Cdc14a, Cdc14b, Cdkn3, Ctdnep1, Cpped1, Ctdp1, Ctdsp1, Ctdsp2, Ctdspl, Ctdspl2, Dusp13a, Dusp13b; Saccharomyces cerevisiae S288C FCP1, NEM1, PTC6, SIT4, GLC7, PPH21, PPH22, PPG1, CNA1, CMP2, PTC1, PTC2; Escherichia coli K-12 pphA, pphB, pphC; Arabidopsis thaliana AHK4, BSL1, BSL2, BSL3, BSU1, CPL1, CPL2, CPL3, CPL4, CPL5, PHS1, DSPTP1B; Bacillus subtilis subsp. subtilis str. 168 prpC, spoIIE]; phosphoglycolate phosphatase (EC 3.1.3.18) [Homo sapiens PGP; Mus musculus Pgp; Saccharomyces cerevisiae S288C PHO13; Escherichia coli K-12 gph; Arabidopsis thaliana PGLP1A, PGLP1B, PGLP2]; acid phosphatase (EC 3.1.3.2) [Homo sapiens ACP7, ACP5, ACP1, ACP2, ACP3; Mus musculus Acp7, Acp5, Acp1, Acp2, Acp3; Saccharomyces cerevisiae S288C PHO3, PHO5, PHO11, PHO12, DIA3, LTP1; Escherichia coli K-12 aphA; Arabidopsis thaliana PAP10, PAP11, PAP12, PAP13, PAP15, PAP17, PAP18, PAP19, PAP20, PAP21, PAP22, PAP23]; sugar-phosphatase (EC 3.1.3.23) [Escherichia coli K-12 hxpA, hxpB, ybiV, yidA, yigL; Bacillus subtilis subsp. subtilis str. 168 araL]; sucrose-phosphate phosphatase (EC 3.1.3.24) [Arabidopsis thaliana SPP1, SPP2, SPP3A, SPP3B]; inositol-phosphate phosphatase (EC 3.1.3.25) [Homo sapiens IMPA1, IMPA2; Mus musculus Impa1, Impa2; Saccharomyces cerevisiae S288C INM1, INM2; Escherichia coli K-12 suhB; Arabidopsis thaliana HISN7, IMPL1, VTC4; Bacillus subtilis subsp. subtilis str. 168 suhB]; 4-phytase (EC 3.1.3.26); N-acylneuraminate-9-phosphatase (EC 3.1.3.29) [Homo sapiens NANP; Mus musculus Nanp]; phosphoserine phosphatase (EC 3.1.3.3) [Homo sapiens PSPH; Mus musculus Psph; Saccharomyces cerevisiae S288C SER2; Escherichia coli K-12 serB; Arabidopsis thaliana IPSP, PSP; Bacillus subtilis subsp. subtilis str. 168 araL, serB, rsbP, rsbU, rsbX]; nucleotidase (EC 3.1.3.31); polynucleotide 3'-phosphatase (EC 3.1.3.32) [Homo sapiens PNKP; Mus musculus Pnkp; Saccharomyces cerevisiae S288C TPP1; Arabidopsis thaliana ZDP]; phosphoinositide 5-phosphatase (EC 3.1.3.36) [Homo sapiens FIG4, INPP5B, INPP5E, INPP5K, OCRL, INPP5J, INPP5D, SYNJ1, SYNJ2; Mus musculus Fig4, Inpp5b, Inpp5e, Inpp5k, Ocrl, Inpp5j, Ptprq, Inpp5d, Synj1, Synj2; Saccharomyces cerevisiae S288C INP51, INP52, INP53, INP54; Arabidopsis thaliana IP5P3, IP5P6, IP5P7, IP5P9, IP5P11, IP5P14, IP5P15]; 3-phosphoglycerate phosphatase (EC 3.1.3.38); streptomycin-6-phosphatase (EC 3.1.3.39); phosphatidate phosphatase (EC 3.1.3.4) [Homo sapiens LPIN1, LPIN2, LPIN3, PLPP1, PLPP2, PLPP3, PLPP4, PLPP5; Mus musculus Lpin1, Lpin2, Lpin3, Plpp1, Plpp2, Plpp3, Plpp4, Plpp5; Saccharomyces cerevisiae S288C APP1, DPP1, LPP1, PAH1; Escherichia coli K-12 pgpB; Arabidopsis thaliana PAH1, PAH2]; 4-nitrophenylphosphatase (EC 3.1.3.41); [pyruvate dehydrogenase (acetyl-transferring)]-phosphatase (EC 3.1.3.43) [Homo sapiens PDP1, PDP2; Mus musculus Pdp1, Pdp2; Saccharomyces cerevisiae S288C PTC5, PTC6]; [acetyl-CoA carboxylase]-phosphatase (EC 3.1.3.44); protein-tyrosine-phosphatase (EC 3.1.3.48) [Homo sapiens CDC14A, CDC14B, CDC14C, CDKN3, DUSP13A, DUSP13B, DUSP10, DUSP12, DUSP14, DUSP15, DUSP16, DUSP18; Mus musculus Cdc14a, Cdc14b, Cdkn3, Dusp13a, Dusp13b, Dusp10, Dusp12, Dusp14, Dusp15, Dusp18, Dusp19, Dusp1; Saccharomyces cerevisiae S288C CDC14, YER134C, MIH1, MSG5, OCA1, OCA6, LTP1, PPS1, PTP1, PTP2, PTP3, YVH1; Escherichia coli K-12 etp, wzb; Arabidopsis thaliana CDC25, PHS1, DSPTP1B, DSPTP1, EYA, IBR5, MKP1, PTEN1, PTEN2A, PTEN2B, PTP1, RLPH2; Bacillus subtilis subsp. subtilis str. 168 yfkJ, ywqE]; 5'-nucleotidase (EC 3.1.3.5) [Homo sapiens NT5C1A, NT5C1B, NT5C3A, NT5C3B, NT5C2, NT5E, ACP3; Mus musculus Nt5c1a, Nt5c1b, Nt5c3a, Nt5c3b, Nt5c2, Nt5e, Acp3; Saccharomyces cerevisiae S288C SMN1; Escherichia coli K-12 nagD, surE, ushA, yjjG, yrfG; Bacillus subtilis subsp. subtilis str. 168 yfkN, suhB, yutF]; dolichyl-phosphatase (EC 3.1.3.51); sugar-terminal-phosphatase (EC 3.1.3.58); 3'-nucleotidase (EC 3.1.3.6) [Escherichia coli K-12 cpdB, surE; Bacillus subtilis subsp. subtilis str. 168 yfkN]; 3'(2'),5'-bisphosphate nucleotidase (EC 3.1.3.7) [Homo sapiens BPNT1, BPNT2; Mus musculus Bpnt1, Bpnt2; Saccharomyces cerevisiae S288C MET22; Escherichia coli K-12 cysQ; Arabidopsis thaliana SAL1, SAL2, SAL3, SAL4, AHL, At4g05090; Bacillus subtilis subsp. subtilis str. 168 nrnA]; 5-phytase (EC 3.1.3.72); adenosylcobalamin/alpha-ribazole phosphatase (EC 3.1.3.73) [Escherichia coli K-12 cobC]; pyridoxal phosphatase (EC 3.1.3.74) [Homo sapiens PHOSPHO2, PDXP; Mus musculus Phospho2, Pdxp; Escherichia coli K-12 ybhA, yigL]; phosphoethanolamine/phosphocholine phosphatase (EC 3.1.3.75) [Homo sapiens PHOSPHO1, ALPL; Mus musculus Phospho1, Alpl]; lipid-phosphate phosphatase (EC 3.1.3.76) [Homo sapiens EPHX2; Mus musculus Ephx2]; 3-phytase (EC 3.1.3.8) [Bacillus subtilis subsp. subtilis str. 168 phy]; glucose-6-phosphatase (EC 3.1.3.9) [Homo sapiens G6PC1, G6PC2, G6PC3; Mus musculus G6pc1, G6pc2, G6pc3]; 2',3'-cyclic-nucleotide 2'-phosphodiesterase (EC 3.1.4.16) [Escherichia coli K-12 cpdB; Bacillus subtilis subsp. subtilis str. 168 yfkN, ymdB]; glycerophosphocholine phosphodiesterase (EC 3.1.4.2) [Homo sapiens GDPD5, GPCPD1; Mus musculus Gdpd5, Gpcpd1; Saccharomyces cerevisiae S288C GDE1]; 2',3'-cyclic-nucleotide 3'-phosphodiesterase (EC 3.1.4.37) [Homo sapiens CNP; Mus musculus Cnp; Saccharomyces cerevisiae S288C CPD1; Arabidopsis thaliana At4g18930]; phospholipase D (EC 3.1.4.4) [Homo sapiens ENPP2, PLD1, PLD2; Mus musculus Enpp2, Pld1, Pld2; Saccharomyces cerevisiae S288C SPO14; Arabidopsis thaliana PLDALPHA1, PLDALPHA2, PLDALPHA3, PLDALPHA4, PLDBETA1, PLDBETA2, PLDDELTA, PLDGAMMA1, PLDGAMMA2, PLDGAMMA3, PLDZETA1, PLPZETA2]; glycerophosphodiester phosphodiesterase (EC 3.1.4.46) [Escherichia coli K-12 glpQ, ugpQ; Arabidopsis thaliana GDPD1, GDPD2, GDPD3, GDPD4, GDPD5, GDPD6, GDPDL1, GDPDL3, GDPDL4, GDPDL5, GDPDL6, GDPDL7; Bacillus subtilis subsp. subtilis str. 168 glpQ, yhdW]; farnesyl diphosphatase (EC 3.1.7.6) [Saccharomyces cerevisiae S288C PHO8; Bacillus subtilis subsp. subtilis str. 168 yisP]; phosphonoacetaldehyde hydrolase (EC 3.11.1.1); exopolyphosphatase (EC 3.6.1.11) [Saccharomyces cerevisiae S288C PPN1, PPX1; Escherichia coli K-12 ppx, surE]; apyrase (EC 3.6.1.5) [Homo sapiens ENTPD1, ENTPD2, ENTPD3, ENTPD8; Mus musculus Entpd1, Entpd2, Entpd3, Entpd8; Saccharomyces cerevisiae S288C YND1; Arabidopsis thaliana APY1, APY2, APY3, APY4, APY5, APY6, APY7]; acylphosphatase (EC 3.6.1.7) [Homo sapiens ACYP1, ACYP2; Mus musculus Acyp1, Acyp2; Escherichia coli K-12 yccX; Bacillus subtilis subsp. subtilis str. 168 acyP]; nucleotide diphosphatase (EC 3.6.1.9) [Homo sapiens ASMTL, ENPP1, ENPP3, NUDT15; Mus musculus Enpp1, Enpp3, Nudt15; Saccharomyces cerevisiae S288C NPP1, NPP2, YOR111W; Escherichia coli K-12 yhdE, nudI; Bacillus subtilis subsp. subtilis str. 168 maf]; phosphoamidase (EC 3.9.1.1) [Homo sapiens ALPL; Mus musculus Alpl]; phosphohistidine phosphatase (EC 3.9.1.3) [Homo sapiens PHPT1; Mus musculus Phpt1]; beta-Phosphoglucomutase (EC 5.4.2.6) [Escherichia coli K-12 ycjU; Bacillus subtilis subsp. subtilis str. 168 yvdM]; Na+/K+-exchanging ATPase (EC 7.2.2.13) [Homo sapiens ATP12A, ATP1A1, ATP1A2, ATP1A3, ATP1A4; Mus musculus Atp12a, Atp1a1, Atp1a2, Atp1a3, Atp1a4]; P-type phospholipid transporter (EC 7.6.2.1) [Homo sapiens ABCA1, ABCA3, ABCA4, ABCA7, ABCA12, ATP10A, ATP10B, ATP10D, ATP11A, ATP11B, ATP11C, ATP8A1; Mus musculus Abca1, Abca3, Abca4, Abca12, Atp10a, Atp10b, Atp10d, Atp11a, Atp11b, Atp11c, Atp8a1, Atp8a2; Saccharomyces cerevisiae S288C DRS2, DNF2, DNF1, NEO1, DNF3; Arabidopsis thaliana ALA10, ALA11, ALA12, ALA1, ALA2, ALA3, ALA4, ALA5, ALA6, ALA7, ALA8, ALA9]: 4-nitrophenyl phosphate + H2O = 4-nitrophenol + phosphate
   note: natural substrates
   ids: KEGG R03024; MetaCyc 4-NITROPHENYLPHOSPHATASE-RXN; SABIO-RK 2874; BRENDA BR11742
- aryl-acylamidase (EC 3.5.1.13); nicotinamidase (EC 3.5.1.19) [Saccharomyces cerevisiae S288C PNC1; Escherichia coli K-12 pncA; Arabidopsis thaliana NIC1, NIC2, NIC3]; amidase (EC 3.5.1.4) [Saccharomyces cerevisiae S288C AMD2; Arabidopsis thaliana AMI1, At4g34880]: nicotinamide + H2O = nicotinate + NH3
   note: natural substrates
   ids: KEGG R01268; MetaCyc NICOTINAMID-RXN; BRENDA BR26099
- atrazine chlorohydrolase (EC 3.8.1.8): atrazine + H2O = hydroxyatrazine + chloride
   note: AtzA; natural substrates
   ids: KEGG R05558; MetaCyc 3.8.1.8-RXN; BRENDA BR26144
- asparaginase (EC 3.5.1.1) [Homo sapiens ASRGL1, ASPG; Mus musculus Asrgl1, Aspg; Saccharomyces cerevisiae S288C ASP3-1, ASP3-2, ASP3-3, ASP3-4, ASP1; Escherichia coli K-12 ansA, ansB; Bacillus subtilis subsp. subtilis str. 168 ansA, ansZ]; amidase (EC 3.5.1.4) [Saccharomyces cerevisiae S288C AMD2; Arabidopsis thaliana AMI1, At4g34880]; formamidase (EC 3.5.1.49); nitrilase (EC 3.5.5.1) [Arabidopsis thaliana NIT1, NIT2, NIT3, NIT4]: acrylamide + H2O = acrylic acid + NH3
   note: natural substrates
   ids: KEGG R05551; MetaCyc R311-RXN; SABIO-RK 5156; BRENDA BS140520
- nitrilase (EC 3.5.5.1) [Arabidopsis thaliana NIT1, NIT2, NIT3, NIT4]; Arylacetonitrilase (EC 3.5.5.5); Aliphatic nitrilase (EC 3.5.5.7): Acrylonitrile + 2 H2O <=> Acrylic acid + Ammonia
   note: The enzyme preferentially hydrolyses aliphatic nitriles, some of which are apparently not substrates for other known nitrilases (EC 3.5.5.1). Substrates include crotononitrile, acrylonitrile and glutaronitrile.  This reaction is different from EC 3.5.5.1 in that the substrates for this reaction must be aliphatic. ; natural substrates
   ids: KEGG R05358; MetaCyc R309-RXN; BRENDA BS18111
- cyanide hydratase (EC 4.2.1.66); nitrile hydratase (EC 4.2.1.84): acrylonitrile + H2O = 2-propenoic acid amide
   note: natural substrates
   ids: KEGG R05379; MetaCyc R310-RXN; BRENDA BS363331
- nitrile hydratase (EC 4.2.1.84): 3-cyanopyridine + H2O = pyridine-3-carbamide
   note: natural substrates
   ids: MetaCyc R313-RXN; BRENDA BS363346
- no enzyme assigned;  (EC 4.2.1); aliphatic aldoxime dehydratase (EC 4.8.1.2); phenylacetaldoxime dehydratase (EC 4.8.1.4): (E)-pyridine-3-aldoxime = pyridine-3-nitrile + H2O
   note: natural substrates
   ids: MetaCyc R312-RXN; SABIO-RK 6870; BRENDA BS368604
- hydroxydechloroatrazine ethylaminohydrolase (EC 3.5.4.43): hydroxyatrazine + H2O = N-isopropylammelide + ethylamine
   note: AtzB; natural substrates
   ids: KEGG R05559; MetaCyc R122-RXN; SABIO-RK 5162; BRENDA BR19265
- N-isopropylammelide isopropylaminohydrolase (EC 3.5.4.42): N-isopropylammelide + H2O = cyanuric acid + isopropylamine
   note: AtzC; natural substrates
   ids: KEGG R05560; MetaCyc R123-RXN; BRENDA BR19266
Gene names in square brackets are Swiss-Prot proteins with that EC number.